4-Fluorobenzoate (an/aerobic) degradation pathway (EAWAG Biocatalysis/Biodegradation Database)

Fluorinated hydrocarbons are most commonly used in herbicides, fungicides, and pharmaceuticals. A study dedicated to the isolation and characterization of aromatic compound degrading microbes found 4-fluorobenzoate in freshwater sediment and sewage in concentrations of 50-500 ppm (Horowitz, et al. (1982) Dev Ind Microbiol 23:435-44). Toxicology information is limited for this particular compound but studies on other more common halobenzenes have shown toxicity in high doses.
Knowledge of fluorobenzoate metabolism is relatively sparse in comparison to other halobenzoates. Fluorinated organic compounds, such as 4-fluorobenzoate, are more resistant to microbial degradation than other halogenated compounds due to unusual carbon-fluorine bond properties (Giesy et al., 2001). Aerobic metabolism of 4-fluorobenzoate is initiated by an oxygen-dependent ring cleavage in B. cepacia , Pseudomonas sp. B13, A. eutrophus JMP134 and A. eutrophus 335. Cycloisomerization of 3-fluoro-cis,cis-muconate with the addition of a proton yields 4-fluoromuconolactone as the sole major product. Lactone hydrolysis preceeds a secondary dehalogenation reaction and the resulting product enters intermediary metabolism through the TCA cycle (Schlomann et al., 1990). In contrast to chloride and bromide elimination through a carbanionic intermediate (Schreiber et al., 1980), defluorination is not coupled to cycloisomerization and dienelactone formation is negligible (Schlomann et al., 1990).
4-Fluorobenzoate is anaerobically degraded by Aureobacterium sp. strain RHO25. Coenzyme A ligation and dehalogenation yields 4-hydroxybenzoyl-CoA, which enters common intermediary metabolism (Oltmanns et al., 1989). These pathways may be relevant for the degradation of other fluoroaromatic compounds.
Organisms known to start this pathway: Alcaligenes eutrophus 335; Alcaligenes eutrophus JMP134; Burkholderia cepacia; Pseudomonas sp. B13.

Reactions in order from the starting compound:
1. benzoate 1,2-dioxygenase (EC 1.14.12.10): 4-Fluorobenzoate ([O-]C(=O)c1ccc(F)cc1) + NADH + O2 + H+ => 4-Fluorocyclohexadiene-cis,cis-1,2-diol-1-carboxylate (O[C@H]1C=C(F)C=C[C@]1(O)C([O-])=O) + NAD+; rule bt0368: 1-carboxy-2-unsubstituted Aromatic to 1-Carboxy-1,2-dihydroxy-2-hydroaromatic; reference: Schreiber A, Hellwig M, Dorn E, Reineke W, Knackmuss HJ. Appl Environ Microbiol (1980) 39(1): 58-67.
2. 4-chlorobenzoate-CoA ligase (EC 6.2.1.33): 4-Fluorobenzoate ([O-]C(=O)c1ccc(F)cc1) + ATP + CoASH => 4-Fluorobenzoyl-CoA (CC(C)(COP(O)(=O)OP(O)(=O)OC[C@H]1O[C@H]([C@H](O)[C@@H]1OP(O)(O)=O)n1cnc2c(N)ncnc12)[C@@H](O)C(=O)NCCC(=O)NCCSC(=O)c1ccc(F)cc1) + AMP + PPi; reference: Oltmanns RH, Muller R, Otto MK, Lingens F. Appl Environ Microbiol (1989) 55(10): 2499-504.
3. cis-diol dehydrogenase (EC 1.3.1.25): 4-Fluorocyclohexadiene-cis,cis-1,2-diol-1-carboxylate (O[C@H]1C=C(F)C=C[C@]1(O)C([O-])=O) + NAD+ => 4-Fluorocatechol (Oc1ccc(F)cc1O) + NADH + CO2; rule bt0056: 1-Carboxy-1,2-dihydroxy-2-hydrobenzenoid to Catechol derivative; reference: Schreiber A, Hellwig M, Dorn E, Reineke W, Knackmuss HJ. Appl Environ Microbiol (1980) 39(1): 58-67.
4. 4-chlorobenzoyl-CoA dehalogenase (EC 3.8.1.7): 4-Fluorobenzoyl-CoA (CC(C)(COP(O)(=O)OP(O)(=O)OC[C@H]1O[C@H]([C@H](O)[C@@H]1OP(O)(O)=O)n1cnc2c(N)ncnc12)[C@@H](O)C(=O)NCCC(=O)NCCSC(=O)c1ccc(F)cc1) + H2O => 4-Hydroxybenzoyl-CoA (CC(C)(COP(O)(=O)OP(O)(=O)OC[C@H]1O[C@H]([C@H](O)[C@@H]1OP(O)(O)=O)n1cnc2c(N)ncnc12)[C@@H](O)C(=O)NCCC(=O)NCCSC(=O)c1ccc(O)cc1) + H+ + F-; rule bt0359: 4-Halobenzoate derivative to 4-Hydroxybenzoate derivative; reference: Oltmanns RH, Muller R, Otto MK, Lingens F. Appl Environ Microbiol (1989) 55(10): 2499-504.
5. catechol 1,2-dioxygenase (EC 1.13.11.1): 4-Fluorocatechol (Oc1ccc(F)cc1O) + O2 => 3-Fluoro-cis,cis-muconate ([O-]C(=O)\C=C/C(/F)=C\C([O-])=O) + 2H+; rule bt0254: vic-Dihydroxyaromatic to intradiol ring cleavage; reference: Schreiber A, Hellwig M, Dorn E, Reineke W, Knackmuss HJ. Appl Environ Microbiol (1980) 39(1): 58-67.
6. muconate cycloisomerase (EC 5.5.1.1): 3-Fluoro-cis,cis-muconate ([O-]C(=O)\C=C/C(/F)=C\C([O-])=O) + H+ => 4-Fluoromuconolactone ([O-]C(=O)CC1(F)OC(=O)C=C1); rule bt0098: cis,cis-Hexadienedioate to Muconolactone derivative; reference: Schlomann M, Fischer P, Schmidt E, Knackmuss HJ. J Bacteriol (1990) 172(9): 5119-29.
7. dienelactone hydrolase (EC 3.1.1.45): 4-Fluoromuconolactone ([O-]C(=O)CC1(F)OC(=O)C=C1) + H2O => Maleylacetate ([O-]C(=O)CC(=O)\C=C/C([O-])=O) + H+ + F- + H+; via [(2Z)-4-fluoro-4-hydroxyhex-2-enedioate]; reference: Schlomann M, Fischer P, Schmidt E, Knackmuss HJ. J Bacteriol (1990) 172(9): 5119-29.

Text map:
                            4-Fluorobenzoate                   4-Fluorobenzoate
                           Pseudomonas sp. B13             Aureobacterium sp. RHO25
                           Burkholderia cepacia                        |
                   Alcaligenes eutrophus 335 & JMP134                  |
                                    |                                  |
                                    |                                  |
                           benzoate |                                  | 4-chlorobenzoate-CoA
                        dioxygenase |                                  | ligase
                                    |                                  |
                                    |                                  |
                                    |                                  |
                                    v                                  v
                         4-Fluorocyclohexadiene-              4-Fluorobenzoyl-CoA
                       cis,cis-1,2-diol-carboxylate                    |
                                    |                                  |
                                    |                                  |
                3,5-cyclohexadiene- |                                  |
                        1,2-diol-1- |                                  | 4-chlorobenzoyl-CoA
                        carboxylate |                                  | dehalogenase
                      dehydrogenase |                                  |
                                    |                                  |
                                    |                                  |
          from the                  v                                  v
      3-Fluorobenzoate----> 4-Fluorocatechol                  4-Hydroxybenzoyl-CoA
          Pathway                   |                                  |
                                    |                                  |
                           catechol |                                  |
                    1,2-dioxygenase |                                  |
                                    |                                  |
                                    |                                  v
                                    v                                to the
                        3-Fluoro-cis,cis-muconate             2,4-Dichlorobenzoate
                                    |                               Pathway
                                    |
                           muconate |
                     cycloisomerase |
                                    |
                                    |
                                    v
                          4-Fluoromuconolactone
                                    |
                                    |
                       dienelactone |
                          hydrolase v
                                    |
                                    |
                                    |
                                    v
                              Maleylacetate
                                    |
                                    |
                                    |
                                    |
                                    |
                                    v
                              Intermediary
                               Metabolism
                                 (KEGG)